E2F6
Organism: Homo sapiens
Identifier: O75461
Protein name: Transcription factor E2F6

Regulation collected from pathway and interaction resources:
1. E2F1 (Transcription factor E2F1) activates E2F6 [ACSN, HPRD, SPIKE; PMID 16107498, 9689056, 18319725]
2. CHEK1 (Serine/threonine-protein kinase Chk1) inhibits E2F6 [PhosphoSite, REACH, Reactome, SIGNOR, Sparser, iPTMnet; PMID 23954429]
3. BRCA1 (Breast cancer type 1 susceptibility protein) represses transcription of E2F6 [TRRUST; PMID 17096023]
4. E2F1 (Transcription factor E2F1) induces transcription of E2F6 [FANTOM4, PAZAR, TFactS, TRRUST, DoRothEA confidence A; PMID 16107498]
5. E2F4 (Transcription factor E2F4) regulates transcription of E2F6 [HTRIdb; PMID 17531812]
6. ESR1 (Estrogen receptor) regulates transcription of E2F6 [HTRIdb; PMID 18414489]
7. hsa-miR-193;hsa-miR-193a targets the mRNA of E2F6 [miRTarBase, miRecords; PMID 18381414, 26125439]
8. hsa-miR-124-3p targets the mRNA of E2F6 [miRTarBase; PMID 19843643]
9. hsa-miR-151a-5p targets the mRNA of E2F6 [miRTarBase; PMID 20445018]
10. hsa-miR-28-5p targets the mRNA of E2F6 [miRTarBase; PMID 20445018]
11. hsa-miR-31 targets the mRNA of E2F6 [ncRDeathDB; PMID 25341040]
12. hsa-miR-31* targets the mRNA of E2F6 [ncRDeathDB; PMID 25341040]
13. Phosphorylation at Ser12 by CHEK1 [PhosphoSite, REACH, Reactome, SIGNOR, Sparser; PMID 23954429]
14. Phosphorylation at Ser52 by CHEK1 [PhosphoSite, SIGNOR; PMID 23954429]
15. Binding partners, no direction known: BMI1 [HPRD, SPIKE; PMID 11171983, 16189514]; EPC1 [HINT, HPRD, InnateDB; PMID 15536069, 23082233]; EZH2 [BioGRID, HPRD, InnateDB; PMID 16565076, 15536069]; PCGF6 [HPRD, SPIKE; PMID 11171983, 16189514]; RYBP [HINT, HPRD, IntAct, Lit-BM-17, SPIKE; PMID 11171983, 33961781, 12411495, 26186194, 27705803, 16189514]; TFDP1 [HINT, HPRD, HuRI, IntAct, SPIKE, Wang; PMID 26871637, 33961781, 9704927, 15536069, 9501179, 16189514, 20211142, 25416956, 32296183]; TFDP2 [HINT, HPRD, HuRI, IntAct, SPIKE, Wang; PMID 26871637, 33961781, 9704927, 9501179, 9689056, 16189514, 21516116, 25416956, 32296183]

Intercellular roles and location: intracellular